Organism: Bos taurus
Type: enzyme
General function: Involved in protein binding

## Associated metabolites
Chlorine

Protein: CLIC1 (UniProt Q4QRP1, BMDBP01854)